MNXR164336: reaction in the MetaNetX namespace

Reaction: a [DhbF non-ribosomal peptide synthase] (MNXM1089728) + H(+) (MNXM1) + a 2,3-dihydroxybenzoyl-glycyl-L-threonyl-[DhbF non-ribosomal peptide synthase] (MNXM743865) = O-[S-(L-threonyl)pantetheine-4'-phosphoryl]-L-serine residue (MNXM743452) + a 2,3-dihydroxybenzoyl-glycyl-[DhbF non-ribosomal peptide synthase] (MNXM743864)
Mass and charge balanced.
Compounds:
- a [DhbF non-ribosomal peptide synthase] (MNXM1089728; metacycM:DhbF), C14H25N3O8PS*2, charge -1, SMILES [*]N[C@@H](COP(=O)([O-])OCC(C)(C)[C@@H](O)C(=O)NCCC(=O)NCCS)C([*])=O
- H(+) (MNXM1; mnx:PROTON), H, charge 1, SMILES [H+]
- a 2,3-dihydroxybenzoyl-glycyl-L-threonyl-[DhbF non-ribosomal peptide synthase] (MNXM743865; metacycM:DHB-glycyl-arginyl-DhbF), C27H39N5O14PS*2, charge -1, SMILES [*]N[C@@H](COP(=O)([O-])OCC(C)(C)[C@@H](O)C(=O)NCCC(=O)NCCSC(=O)[C@@H](NC(=O)CNC(=O)C1=C(O)C(O)=CC=C1)[C@@H](C)O)C([*])=O
- O-[S-(L-threonyl)pantetheine-4'-phosphoryl]-L-serine residue (MNXM743452; chebi:144927), C18H33N4O10PS*2, charge 0, SMILES [*]N[C@@H](COP(=O)([O-])OCC(C)(C)[C@@H](O)C(=O)NCCC(=O)NCCSC(=O)[C@@H]([NH3+])[C@@H](C)O)C([*])=O
- a 2,3-dihydroxybenzoyl-glycyl-[DhbF non-ribosomal peptide synthase] (MNXM743864; metacycM:DHB-glycyl-DhbF), C23H32N4O12PS*2, charge -1, SMILES [*]N[C@@H](COP(=O)([O-])OCC(C)(C)[C@@H](O)C(=O)NCCC(=O)NCCSC(=O)CNC(=O)C1=C(O)C(O)=CC=C1)C([*])=O
EC numbers: 2.3.1

The same reaction in each source database:
- MetaCyc RXN-19461: a 2,3-dihydroxybenzoyl-glycyl-[DhbF non-ribosomal peptide synthase] + an L-threonyl-[DhbF non-ribosomal peptide synthase] => a 2,3-dihydroxybenzoyl-glycyl-L-threonyl-[DhbF non-ribosomal peptide synthase] + a [DhbF non-ribosomal peptide synthase] + H+
